Influence of liver-specific glucokinase knockout on the myocardium
Long term liver specific glucokinase gene defect induced diabetic cardiomyopathy by up regulating NADPH oxidase and down regulating insulin receptor and p-AMPK. Hui Li, et al. Cardiovasc Diabetol. 2014;13:24-24. PMC3901845, Figure 9

The influence of liver-specific glucokinase knockout on the myocardium. The liver-specific glucokinase knockout mouse experiences long-term hyperglycemia, which induced decreased levels of insulin receptor. Disrupting the early signaling events in the insulin pathway also has downstream effects on other proteins including Akt and AMPK, ultimately leading to insulin resistance and attenuated glucose uptake. Fatty acid synthesis increased in cardiomyocyte by decreased AMPK phosphorylation and subsequent increased ACC activity. Increased glucose stimulates NADPH oxidase expression. NADPH oxidase-derived superoxide generation then contributes to mitochondrial dysfunction, leading to a further increase in superoxide generation. Insulin resistance, increasing fatty acid synthesis and oxidative stress induced cardiomyocyte hypertrophy and fibrosis.

Automatic matches of the figure's words to Homo sapiens gene names (unchecked): NCF2, CYBB, AKT2, PRKAG2, PRKAG1, CYBA, PIK3R6, IRS4, DUOX2, AKT1, NOX1, PRKAB2, NCF4, PRKAG3, PIK3R5, IRS1, NOX3, DUOX1, NOX5, GCK, NCF1, IRS2, PIK3R4, AKT3, NOX4, PRKAB1, PIK3CB, PIK3R3, ACACA, RAC1, PIK3CA, PIK3CD, PRKAA2, ACACB, PIK3CG, PRKAA1
